Carbon Monoxide
Oryctolagus cuniculus, Comparative Toxicogenomics Database, MeSH D002248

Interactions in context:
- Carbon Monoxide inhibits the reaction [CYP2B4 protein results in increased reduction of sodium chromate(VI)] (PMID 1903091)
